Organism: Mycolicibacterium smegmatis (Mycobacterium smegmatis)

Sub-pathway: (S)-tetrahydrodipicolinate from L-aspartate
Step 1 of 4: Aspartokinase, gene ask, UniProt P41403, EC 2.7.2.4
  L-aspartate + ATP = 4-phospho-L-aspartate + ADP [RHEA:23776]
  Regulation: Feedback inhibition by lysine and threonine.
Step 2 of 4: Aspartate-semialdehyde dehydrogenase, gene asd, UniProt P41404, EC 1.2.1.11
  L-aspartate 4-semialdehyde + phosphate + NADP(+) = 4-phospho-L-aspartate + NADPH + H(+) [RHEA:24284]
  Function: Catalyzes the NADPH-dependent formation of L-aspartate-semialdehyde (L-ASA) by the reductive dephosphorylation of L-aspartyl-4-phosphate.
  Evidence for the pathway: by sequence model

Pathway: L-lysine biosynthesis via DAP pathway (amino-acid biosynthesis) in Mycolicibacterium smegmatis (Mycobacterium smegmatis).
